MNXR143007: Hyaluronan biosynthesis, precursor 1 exchange

Reaction: beta-D-4-deoxy-Delta(4)-GlcpA-(1->3)-beta-D-GlcpNAc [side 1] = beta-D-4-deoxy-Delta(4)-GlcpA-(1->3)-beta-D-GlcpNAc [side 2]
Mass and charge balanced. Transport between compartments.

The same reaction in each source database:
- BiGG EX_ha_pre1_e (Hyaluronan biosynthesis, precursor 1 exchange): Hyaluronan biosynthesis, precursor 1 [model boundary] = Hyaluronan biosynthesis, precursor 1 [extracellular]
- VMH HA_PRE1tex: hyaluronan biosynthesis, precursor 1 [extracellular] => hyaluronan biosynthesis, precursor 1 [periplasm]
